MNXR172443: arginine deiminase

Reaction: NH4(+) (MNXM729302) + 2-Hydroxy-5-ureidovaleric acid (MNXM819717) = L-arginine (MNXM739527) + H2O (WATER)
Not balanced or not checked.
EC numbers: 3.5.3.6 (arginine deiminase)

The same reaction in each source database:
- SABIO-RK 14602: H2O + L-Argininic acid = NH3 + 2-Hydroxy-5-ureidovaleric acid
